Pathway figure: Stromal cells promote anti-estrogen resistance of breast cancer cells through an insulin-like growth factor binding protein 5 (IGFBP5)/B-cell leukemia/lymphoma 3 (Bcl-3) axis
Paper: Stromal cells promote anti-estrogen resistance of breast cancer cells through an insulin-like growth factor binding protein 5 (IGFBP5)/B-cell leukemia/lymphoma 3 (Bcl-3) axis. Benjamin Leyh, et al. Oncotarget. 2015 Nov 17;6(36):39307-39328. PMC4770774, F9
Automatic matches of the figure's words to Homo sapiens gene names (unchecked): MSC, IGFBP5, IGF1R, KLHL4

Caption: Factor(s) secreted by MSCs and CAFs lead to a decline in the IGFBP5 expression. The reduced IGFBP5 level results in the release of IGFs from the IGF/IGFBP5 complex allowing IGF to activate IGF1R, thereby activating the PI3K/AKT signaling pathway. Besides blocking IGF activity by this IGF-dependent function, IGFBP5 also shows IGF-independent actions (e.g. as an intracellular protein). Through this IGF-independent action IGFBP5 likely keeps Bcl-3 expression down. Consequently, when stromal cells downregulate IGFBP5 expression the Bcl-3 expression raises. This leads to fulvestrant resistance and to changes in the expression of the Bcl-3 target genes IGF1R, KLHL4 and SEPP1.
